MNXR192620: alpha-N-acetylneuraminate alpha-2,8-sialyltransferase

Reaction: CMP + a ganglioside GT1a (d18:1(4E)) = CMP-N-acetyl-beta-neuraminate + a ganglioside GD1a
Not balanced or not checked.
EC numbers: 2.4.3.8 (alpha-N-acetylneuraminate alpha-2,8-sialyltransferase)

The same reaction in each source database:
- MetaCyc RXN-18280: CMP-N-acetyl-beta-neuraminate + a ganglioside GD1a => a ganglioside GT1a + CMP + H+
